Pathway: chorismate biosynthesis
Organism: Xanthomonas campestris pv. campestris (strain 8004)

Class: Metabolic intermediate biosynthesis

Sub-pathway: chorismate from D-erythrose 4-phosphate and phosphoenolpyruvate
Step 2 of 7: 3-dehydroquinate synthase, gene aroB (XC_1268), UniProt Q4UX86, EC 4.2.3.4
  7-phospho-2-dehydro-3-deoxy-D-arabino-heptonate = 3-dehydroquinate + phosphate [RHEA:21968]
  Cofactors: Co(2+), Zn(2+), NAD(+)
  Location: Cytoplasm
  Evidence for the pathway: by sequence model
Step 3 of 7: 3-dehydroquinate dehydratase, gene aroQ (XC_0530), UniProt Q4UZB2, EC 4.2.1.10
  3-dehydroquinate = 3-dehydroshikimate + H2O [RHEA:21096]
  Evidence for the pathway: by sequence model
Step 4 of 7: Shikimate dehydrogenase (NADP(+)), gene aroE (XC_4041), UniProt Q4UPE3, EC 1.1.1.25
  shikimate + NADP(+) = 3-dehydroshikimate + NADPH + H(+) [RHEA:17737]
  Function: Involved in the biosynthesis of the chorismate, which leads to the biosynthesis of aromatic amino acids. Catalyzes the reversible NADPH linked reduction of 3-dehydroshikimate (DHSA) to yield shikimate (SA).
  Evidence for the pathway: by sequence model
Step 5 of 7: Shikimate kinase, gene aroK (XC_1269), UniProt Q4UX85, EC 2.7.1.71
  shikimate + ATP = 3-phosphoshikimate + ADP + H(+) [RHEA:13121]
  Cofactors: Mg(2+)
  Location: Cytoplasm
  Evidence for the pathway: by sequence model
Step 6 of 7: 3-phosphoshikimate 1-carboxyvinyltransferase, gene aroA (XC_2643), UniProt Q4UTD1, EC 2.5.1.19
  3-phosphoshikimate + phosphoenolpyruvate => 5-O-(1-carboxyvinyl)-3-phosphoshikimate + phosphate [RHEA:21256]
  Location: Cytoplasm
  Function: Catalyzes the transfer of the enolpyruvyl moiety of phosphoenolpyruvate (PEP) to the 5-hydroxyl of shikimate-3-phosphate (S3P) to produce enolpyruvyl shikimate-3-phosphate and inorganic phosphate.
  Evidence for the pathway: by sequence model
Step 7 of 7: Chorismate synthase, gene aroC (XC_1567), UniProt Q4UWE0, EC 4.2.3.5
  5-O-(1-carboxyvinyl)-3-phosphoshikimate = chorismate + phosphate [RHEA:21020]
  Cofactors: FMNH2
  Function: Catalyzes the anti-1,4-elimination of the C-3 phosphate and the C-6 proR hydrogen from 5-enolpyruvylshikimate-3-phosphate (EPSP) to yield chorismate, which is the branch point compound that serves as the starting substrate for the three terminal pathways of aromatic amino acid biosynthesis. This reaction introduces a second double bond into the aromatic ring system.
  Evidence for the pathway: by sequence model
